Regulon: GltR regulon
Organism: Bacillus subtilis 168
Source: DBTBS 4.1
Positions: relative to the transcription start
it activates the transcription of gltAB in the absense of the normal regulator, GltC. It also negatively regulates its own expression. cf. GltC
Regulator gene: transcriptional regulator (LysR family)
Factor type: LysR
Consensus sequence: T-----------A

Activated targets (1):
Operon gltAB
  - gltA, glutamate synthase (large subunit, NADP-dependent): SigA promoter, site ATCTCATTTTGAGAT at -71:-57, Belitsky BR, et al. (1997): DB DP SDM; SigA promoter, site ATCTAAATTATATAT at -49:-35, Belitsky BR, et al. (1997): DB DP SDM

Repressed targets (1):
- gltR, transcriptional regulator (LysR family): SigA promoter, site ATTCAAAATTAAGAT at -10:+5, Belitsky BR, et al. (1997): DB DP SDM; SigA promoter, site GATGGAAGACATCTCAAAATCAGATATCAACTATG at +3:+37, Belitsky BR, et al. (1997): DB DP SDM
